Protein complexes predicted from mass spectrometry experiments, hu.MAP 3.0, confidence level 6 of 6 (1 is the highest)
Organism: Homo sapiens
Each line gives the genes, then the name.

CFL1, RAP1A, ADGRF3, RGL1 -> Complex 14124.1
SCG5, FABP4, CHAC1, RNF6 -> Complex 14125.1
TRMU, COQ4 -> Complex 14126.1
MDC1, SCAI, EPG5 -> Complex 14127.1
FAM86B2, H2BW1, ARHGEF40 -> Complex 14128.1
NRG2, TSC22D2, TSC22D1, C1QL3, TSC22D3, WNK3, NRBP2, NRBP1, SH2B3, TSC22D4 -> Complex 14129.1
MVP, MAP9, TPRX1, PARP4 -> Complex 14130.1
OSBP, RAB3GAP1, USP33, USP20 -> Complex 14131.1
DENND2B, MAP7D3, FSTL5, KIAA1958, SIPA1 -> Complex 14132.1
PDE2A, TFPT, YY1, GAD2, ZNHIT3, FYRD1, INO80D, NFRKB, INO80C, CIBAR2, JAZF1, CADM2, NOPCHAP1, LRTM2, INO80E, MCRS1, DPCD, INO80B, MAP1LC3A, ACTR8, ACTR5, ZNHIT6, NUFIP1, INO80, ZNF148, RUVBL2, RUVBL1, UCHL5 -> Complex 14133.1
TRIM49, CKS1B, SPDYC, CILK1 -> Complex 14134.1
WDR91, ARHGAP32, SLC25A20, USP1, PDCL, TARBP1, BLTP3A, SBF2, C2CD5, USP32, RIN3, IPO4, DNAJA4, CREB3L1, SLA2, FNDC3A, MMP24 -> Complex 14135.1
NCR3, VCAN, ACHE, LIPA, IL17F, GAL3ST2, DPM3, PLXND1 -> Complex 14136.1
WDPCP, FUZ, CPLANE2 -> Complex 14137.1
LDB3, LATS1, MYL1, CKM, MYH3, PYGM, MYH1, MYH7, MYH6, MYH8, NEB, ACTN2, TNNT3, MYOM1, MYOM2, MYBPC1, MECOM, TLE3, ACTN3, MYBPC2, HIF1A, TSPAN33, ABTB2, TTN, MYL11, RSPH6A, MYOZ1, MYH2, MYH13, MYH4 -> Complex 14138.1
NCF1, ART3 -> Complex 14139.1
GABBR2, HBD, RYK, TNFSF9, PCDH1, CEACAM21, CD276, NCR3LG1, ITFG1, RAET1E, NECTIN2, FCRL2, SLC2A13, ULBP3, ULBP2, ULBP1, PODXL2, SLAMF8 -> Complex 14140.1
LPAR6, LMBRD2, CADM1 -> Complex 14141.1
CEP19, RARRES2, ILKAP -> Complex 14142.1
CLDN7, NDUFAF6, PAQR5 -> Complex 14143.1
ADAMTS3, UBE2D1, UBE2D3, SLC2A7, RNF10, URGCP, UBE2E3, RNF25, UBE2D4 -> Complex 14144.1
FABP1, ALDH5A1, GNPNAT1, MSRB2 -> Complex 14145.1
PRPSAP2, NMT2, PRPS2, PRPS1L1, PRPS1, LIPE, KLF5, PRPSAP1, ELF2, IVNS1ABP -> Complex 14146.1
TGDS, GPD1, LCMT1 -> Complex 14147.1
FAM171A1, FAM171B -> Complex 14148.1
FGF1, EGFLAM -> Complex 14149.1
RBFOX3, BBIP1, BBS9, BBS7, BBS5, BBS1, TTC8, BBS4, BBS2, LZTFL1 -> Complex 14150.1
TNFAIP1, HSPB2, DCUN1D2, MTURN, KCTD13, BTBD9, KCTD10, ADAP2, USP25 -> Complex 14151.1
OTX2, CTCFL, DDX49 -> Complex 14152.1
NDUFS7, ACSS1 -> Complex 14153.1
MTHFD1, PKM -> Complex 14154.1
RBP4, MSRB3, KLHL7 -> Complex 14155.1
CASTOR1, ZC2HC1A, PLAAT4 -> Complex 14156.1
ZNF35, HOXB3, PTX3, SRD5A2, ZNF654, ZNF709, ZNF775 -> Complex 14157.1
DCUN1D3, ASB2, SPATA7 -> Complex 14158.1
ITGB8, TGFB2, SIRAL2 -> Complex 14159.1
RGS9BP, PRELID1 -> Complex 14160.1
ATXN1L, P13236, SPINK2, TGM2, DCAF15, DMAC2L -> Complex 14161.1
IFNAR2, CCDC184, KIF6, HEATR5A, RBBP8, C21orf91, FEZ2, SCOC, CASP8AP2, TBC1D30, WNT6 -> Complex 14162.1
ENSA, TRIM49, GSTT1, CIDEC, MYLK2, LRP2BP -> Complex 14163.1
